Reaction: adenosine + ATP = H(+) + ADP + AMP
Mass and charge balanced.

The same reaction in each source database:
- BiGG: ADP C10H12N5O10P2 + AMP C10H12N5O7P + H+ = Adenosine + ATP C10H12N5O13P3
- BiGG: H+ + ADP C10H12N5O10P2 + AMP C10H12N5O7P = ATP C10H12N5O13P3 + Adenosine
- BiGG: ADP C10H12N5O10P2 + AMP C10H12N5O7P + H+ = ATP C10H12N5O13P3 + Adenosine
- KEGG: ATP + Adenosine <=> ADP + AMP
- MetaCyc: adenosine + ATP => H+ + AMP + ADP
- Rhea: adenosine + ATP = AMP + ADP + H(+)
- SABIO-RK: ATP + Adenosine = ADP + AMP
- ModelSEED: ATP + Adenosine = ADP + AMP + H+
- VMH: ATP + Adenosine => h + ADP + AMP

Names: Adenosine kinase; Adenosine kinase, mitochondria; Adenosine kinase, nucleus; ATP:adenosine 5'-phosphotransferase; R00185; adenosine kinase; adenosine kinase (phosphorylating); ADENOSINE-KINASE-RXN.m; ADENOSINE-KINASE-RXN.d; 6-phosphofructokinase; deoxycytidine kinase
EC numbers: 2.7.1.11 (6-phosphofructokinase); 2.7.1.20 (adenosine kinase); 2.7.1.74 (deoxycytidine kinase)
Source identifiers: BiGG ADNK1, BiGG ADNK1er, BiGG ADNK1g, BiGG ADNK1m, BiGG ADNK1n, KEGG R00185, MetaCyc ADENOSINE-KINASE-RXN, Rhea 20824, SABIO-RK 252, ModelSEED rxn00134, ModelSEED rxn27678, ModelSEED rxn38020, VMH ADNK1, VMH ADNK1m
MetaNetX MNXR190585
